Curated chemical-gene interactions, Comparative Toxicogenomics Database
Organism: Mus musculus

Interactions in context:
- [the compound co-treated with Lipopolysaccharides] results in increased expression of ARG2 mRNA (PMID 32339640)
- [the compound co-treated with Lipopolysaccharides] results in increased expression of GADD45 mRNA (PMID 32339640)
- [the compound co-treated with Lipopolysaccharides] results in increased expression of HMOX1 mRNA (PMID 32339640)
- [the compound co-treated with Lipopolysaccharides] results in increased expression of IL1B mRNA (PMID 32339640)
- [the compound co-treated with Lipopolysaccharides] affects the expression of NOS2 mRNA (PMID 32339640)
- [the compound co-treated with Lipopolysaccharides] results in decreased expression of NOS2 protein (PMID 32339640)
- the compound inhibits the reaction [Lipopolysaccharides results in increased expression of NOS2 protein] (PMID 32339640)
- [the compound co-treated with Lipopolysaccharides] results in increased expression of TGFB1 mRNA (PMID 32339640)
- [the compound co-treated with Lipopolysaccharides] affects the expression of TNF mRNA (PMID 32339640)

Effects on cell and tissue processes:
- [the compound co-treated with Lipopolysaccharides] results in increased positive regulation of arginase activity, in RAW 264.7 Cells (PMID 32339640)
- [the compound co-treated with Lipopolysaccharides] results in increased positive regulation of cell death, in RAW 264.7 Cells (PMID 32339640)

Compound: Inorganic Chemicals (MeSH D007287)
